Pathway: L-kynurenine degradation
Organism: Xanthomonas oryzae pv. oryzae (strain MAFF 311018)

Class: Amino-acid degradation

Sub-pathway: L-alanine and anthranilate from L-kynurenine
Step 1 of 1: Kynureninase, gene kynU (XOO2305), UniProt Q2P317, EC 3.7.1.3
  L-kynurenine + H2O = anthranilate + L-alanine + H(+) [RHEA:16813]
  3-hydroxy-L-kynurenine + H2O = 3-hydroxyanthranilate + L-alanine + H(+) [RHEA:25143]
  Cofactors: pyridoxal 5'-phosphate
  Function: Catalyzes the cleavage of L-kynurenine (L-Kyn) and L-3-hydroxykynurenine (L-3OHKyn) into anthranilic acid (AA) and 3-hydroxyanthranilic acid (3-OHAA), respectively.
  Evidence for the pathway: by sequence model
